2,4,6-trioxoheptanoate (cpd24618) in ModelSEED biochemistry

formula C7H7O5, charge -1, mass 172.0; SMILES CC(=O)CC(=O)CC(=O)C(=O)[O-]; InChIKey VAKFRAZWNDUNDE-UHFFFAOYSA-M

MetaCyc CPD-617

Formed in:
- O2 + 2,3,5-Trihydroxytoluene => H+ + 2,4,6-trioxoheptanoate (rxn20706)
Consumed in:
- H2O + 2,4,6-trioxoheptanoate => Acetate + H+ + Acetylpyruvate (rxn20707)